Ligand: pravastatin
Type: synthetic organic, approved drug

Targets:
1. hydroxymethylglutaryl-CoA reductase [Hmgcr] (inhibitor, competitive; pIC50 8.2; rat; PMID 11256847)
2. hydroxymethylglutaryl-CoA reductase [Hmgcr] (inhibitor, competitive; pIC50 7.9; rat; PMID 18072721)
3. hydroxymethylglutaryl-CoA reductase [Hmgcr] (inhibitor, competitive; pEC50 8.4; rat; PMID 11392538)
4. hydroxymethylglutaryl-CoA reductase [HMGCR] (inhibitor, competitive; pIC50 7.5; human; PMID 1597859)
5. hydroxymethylglutaryl-CoA reductase [HMGCR] (inhibitor, competitive; pKi 7.0; human; PMID 16128575)
6. hydroxymethylglutaryl-CoA reductase [HMGCR] (inhibitor, competitive; pIC50 5.9; human; PMID 11392538)
7. hydroxymethylglutaryl-CoA reductase [Hmgcr] (inhibitor, competitive; pIC50 8.3; rat; PMID 8246234)
8. OATP1B1 [SLCO1B1] (binding, non-selective; human)